Reaction catalysed:
- alpha-D-ribose 1-phosphate = D-ribose 5-phosphate
Rhea reactions: alpha-D-ribose 1-phosphate = D-ribose 5-phosphate (RHEA:18793); 2-deoxy-alpha-D-ribose 1-phosphate = 2-deoxy-D-ribose 5-phosphate (RHEA:27658)
Cofactors recorded on its proteins: Mn(2+) (276), Mg(2+) (6), Co(2+) (1)
Pathways recorded on its proteins:
- Carbohydrate degradation; 2-deoxy-D-ribose 1-phosphate degradation; D-glyceraldehyde 3-phosphate and acetaldehyde from 2-deoxy-alpha-D-ribose 1-phosphate (276)

Swiss-Prot proteins (282 in 281 organisms):
- Acetivibrio thermocellus (strain ATCC 27405 / DSM 1237 / JCM 9322 / NBRC 103400 / NCIMB 10682 / NRRL B-4536 / VPI 7372) (Clostridium thermocellum): deoB (A3DD83)
- Acholeplasma laidlawii (strain PG-8A): deoB (A9NG16)
- Actinobacillus succinogenes (strain ATCC 55618 / DSM 22257 / CCUG 43843 / 130Z): deoB (A6VM02)
- Aeromonas hydrophila subsp. hydrophila (strain ATCC 7966 / DSM 30187 / BCRC 13018 / CCUG 14551 / JCM 1027 / KCTC 2358 / NCIMB 9240 / NCTC 8049): deoB (A0KPE2)
- Aeromonas salmonicida (strain A449): deoB (A4SRU2)
- Agathobacter rectalis (strain ATCC 33656 / DSM 3377 / JCM 17463 / KCTC 5835 / VPI 0990) (Eubacterium rectale): deoB (C4ZB25)
- Agrobacterium fabrum (strain C58 / ATCC 33970) (Agrobacterium tumefaciens (strain C58)): deoB (Q8UJ04)
- Aliivibrio fischeri (strain ATCC 700601 / ES114) (Vibrio fischeri): deoB (Q5E7J5)
- Aliivibrio fischeri (strain MJ11) (Vibrio fischeri): deoB (B5FAA0)
- Aliivibrio salmonicida (strain LFI1238) (Vibrio salmonicida (strain LFI1238)): deoB (B6ENG5)
- Alkaliphilus metalliredigens (strain QYMF): deoB (A6TR59)
- Alkaliphilus oremlandii (strain OhILAs) (Clostridium oremlandii (strain OhILAs)): deoB (A8MFH2)
- Anaeromyxobacter dehalogenans (strain 2CP-C): deoB (Q2IPF0)
- Anaeromyxobacter dehalogenans (strain ATCC BAA-258 / DSM 21875 / 2CP-1): deoB (B8JEI1)
- Anaeromyxobacter sp. (strain Fw109-5): deoB (A7H8W4)
- Anaeromyxobacter sp. (strain K): deoB (B4UF79)
- Bacillus anthracis: deoB (Q81ME0)
- Bacillus anthracis (strain A0248): deoB (C3P7M3)
- Bacillus anthracis (strain CDC 684 / NRRL 3495): deoB (C3LIV3)
- Bacillus cereus (strain 03BB102): deoB (C1EQW1)
- Bacillus cereus (strain AH187): deoB (B7HN67)
- Bacillus cereus (strain AH820): deoB (B7JLU2)
- Bacillus cereus (strain ATCC 10987 / NRS 248): deoB (Q731L0)
- Bacillus cereus (strain ATCC 14579 / DSM 31 / CCUG 7414 / JCM 2152 / NBRC 15305 / NCIMB 9373 / NCTC 2599 / NRRL B-3711): deoB (Q818Z9)
- Bacillus cereus (strain B4264): deoB (B7H979)
- Bacillus cereus (strain G9842): deoB (B7IWK1)
- Bacillus cereus (strain Q1): deoB (B9IWV1)
- Bacillus cereus (strain ZK / E33L): deoB (Q635J3)
- Bacillus licheniformis (strain ATCC 14580 / DSM 13 / JCM 2505 / CCUG 7422 / NBRC 12200 / NCIMB 9375 / NCTC 10341 / NRRL NRS-1264 / Gibson 46): deoB (Q65HT9)
- Bacillus mycoides (strain KBAB4) (Bacillus weihenstephanensis): deoB (A9VFJ2)
- Bacillus pumilus (strain SAFR-032): deoB (A8FET4)
- Bacillus subtilis (strain 168): drm (P46353)
- Bacillus thuringiensis (strain Al Hakam): deoB (A0RI91)
- Bacillus thuringiensis subsp. konkukian (strain 97-27): deoB (Q6HE79)
- Bradyrhizobium sp. (strain ORS 278): deoB (A4YPV1)
- Brevibacillus brevis (strain 47 / JCM 6285 / NBRC 100599): deoB (C0ZC50)
- Buchnera aphidicola subsp. Acyrthosiphon pisum (strain 5A): deoB (B8D9W4)
- Buchnera aphidicola subsp. Acyrthosiphon pisum (strain APS) (Acyrthosiphon pisum symbiotic bacterium): deoB (P57607)
- Buchnera aphidicola subsp. Acyrthosiphon pisum (strain Tuc7): deoB (B8D866)
- Buchnera aphidicola subsp. Baizongia pistaciae (strain Bp): deoB (Q89A57)
- Buchnera aphidicola subsp. Schizaphis graminum (strain Sg): deoB (Q8K936)
- Caldanaerobacter subterraneus subsp. tengcongensis (strain DSM 15242 / JCM 11007 / NBRC 100824 / MB4) (Thermoanaerobacter tengcongensis): deoB (Q8RCG6)
- Carboxydothermus hydrogenoformans (strain ATCC BAA-161 / DSM 6008 / Z-2901): deoB (Q3AAQ2)
- Chelativorans sp. (strain BNC1): deoB (Q11AV9)
- Chromobacterium violaceum (strain ATCC 12472 / DSM 30191 / JCM 1249 / CCUG 213 / NBRC 12614 / NCIMB 9131 / NCTC 9757 / MK): deoB (Q7NRT1)
- Chromohalobacter israelensis (strain ATCC BAA-138 / DSM 3043 / CIP 106854 / NCIMB 13768 / 1H11) (Chromohalobacter salexigens): deoB (Q1QZC2)
- Clostridioides difficile (strain 630) (Peptoclostridium difficile): deoB (Q18B86)
- Clostridium acetobutylicum (strain ATCC 824 / DSM 792 / JCM 1419 / IAM 19013 / LMG 5710 / NBRC 13948 / NRRL B-527 / VKM B-1787 / 2291 / W): deoB (Q97HE6)
- Clostridium beijerinckii (strain ATCC 51743 / NCIMB 8052) (Clostridium acetobutylicum): deoB (A6LY33)
- Clostridium botulinum (strain Alaska E43 / Type E3): deoB (B2V0J5)
- Clostridium botulinum (strain Eklund 17B / Type B): deoB (B2TKE1)
- Clostridium kluyveri (strain ATCC 8527 / DSM 555 / NBRC 12016 / NCIMB 10680 / K1): deoB (A5N7K3)
- Clostridium kluyveri (strain NBRC 12016): deoB (B9E115)
- Clostridium novyi (strain NT): deoB (A0PYX6)
- Clostridium perfringens (strain 13 / Type A): deoB (Q8XNE7)
- Clostridium perfringens (strain ATCC 13124 / DSM 756 / JCM 1290 / NCIMB 6125 / NCTC 8237 / Type A): deoB (Q0TU57)
- Clostridium perfringens (strain SM101 / Type A): deoB (Q0SW00)
- Clostridium tetani (strain Massachusetts / E88): deoB (Q894Z2)
- Colwellia psychrerythraea (strain 34H / ATCC BAA-681) (Vibrio psychroerythus): deoB (Q483R0)
- Cronobacter sakazakii (strain ATCC BAA-894) (Enterobacter sakazakii): deoB (A7MGA8)
- Deinococcus radiodurans (strain ATCC 13939 / DSM 20539 / JCM 16871 / CCUG 27074 / LMG 4051 / NBRC 15346 / NCIMB 9279 / VKM B-1422 / R1): deoB (Q9RSI9)
- Desulfitobacterium hafniense (strain DSM 10664 / DCB-2): deoB (B8FPN5)
- Desulfitobacterium hafniense (strain Y51): deoB (Q24V41)
- Dictyoglomus thermophilum (strain ATCC 35947 / DSM 3960 / H-6-12): deoB (B5YF73)
- Dictyoglomus turgidum (strain DSM 6724 / Z-1310): deoB (B8E109)
- Edwardsiella ictaluri (strain 93-146): deoB (C5BHJ4)
- Elusimicrobium minutum (strain Pei191): deoB (B2KBT7)
- Enterobacter sp. (strain 638): deoB (A4W6A0)
- Enterococcus faecalis (strain ATCC 700802 / V583): deoB (Q839I2)
- Erwinia tasmaniensis (strain DSM 17950 / CFBP 7177 / CIP 109463 / NCPPB 4357 / Et1/99): deoB (B2VH52)
- Escherichia coli (strain 55989 / EAEC): deoB (B7LEM9)
- Escherichia coli (strain ATCC 8739 / DSM 1576 / NBRC 3972 / NCIMB 8545 / WDCM 00012 / Crooks): deoB (B1IS36)
- Escherichia coli (strain K12 / DH10B): deoB (B1XFJ3)
- Escherichia coli (strain K12 / MC4100 / BW2952): deoB (C4ZT65)
- Escherichia coli (strain K12): deoB (P0A6K6)
- Escherichia coli (strain SE11): deoB (B6I6N0)
- Escherichia coli (strain SMS-3-5 / SECEC): deoB (B1LEI8)
- Escherichia coli (strain UTI89 / UPEC): deoB (Q1R260)
- Escherichia coli O127:H6 (strain E2348/69 / EPEC): deoB (B7UR11)
- Escherichia coli O139:H28 (strain E24377A / ETEC): deoB (A7ZVS6)
- Escherichia coli O157:H7: deoB (P0A6K8)
- Escherichia coli O157:H7 (strain EC4115 / EHEC): deoB (B5Z4R5)
- Escherichia coli O17:K52:H18 (strain UMN026 / ExPEC): deoB (B7NH51)
- Escherichia coli O1:K1 / APEC: deoB (A1AJV0)
- Escherichia coli O45:K1 (strain S88 / ExPEC): deoB (B7MNJ0)
- Escherichia coli O6:H1 (strain CFT073 / ATCC 700928 / UPEC): deoB (P0A6K7)
- Escherichia coli O6:K15:H31 (strain 536 / UPEC): deoB (Q0T8T0)
- Escherichia coli O7:K1 (strain IAI39 / ExPEC): deoB (B7NW63)
- Escherichia coli O8 (strain IAI1): deoB (B7LXU5)
- Escherichia coli O81 (strain ED1a): deoB (B7MTC9)
- Escherichia coli O9:H4 (strain HS): deoB (A8A8B2)
- Escherichia fergusonii (strain ATCC 35469 / DSM 13698 / CCUG 18766 / IAM 14443 / JCM 21226 / LMG 7866 / NBRC 102419 / NCTC 12128 / CDC 0568-73): deoB (B7LNS3)
- Exiguobacterium artemiae (strain DSM 17290 / CCUG 55495 / CIP 109462 / JCM 13490 / 255-15) (Exiguobacterium sibiricum): deoB (B1YM95)
- Geobacillus kaustophilus (strain HTA426): deoB (Q5KXI7)
- Geobacillus stearothermophilus (Bacillus stearothermophilus): deoB (O24821)
- Gillisella ampelina (strain ATCC BAA-846 / DSM 112012 / S4) (Agrobacterium vitis): deoB (B9JYP7)
- Hahella chejuensis (strain KCTC 2396): deoB (Q2SHN3)
- Halalkalibacterium halodurans (strain ATCC BAA-125 / DSM 18197 / FERM 7344 / JCM 9153 / C-125) (Bacillus halodurans): deoB (Q9KCN9)
- Helicobacter acinonychis (strain Sheeba): deoB (Q17YP1)
- Helicobacter pylori (strain ATCC 700392 / 26695) (Campylobacter pylori): deoB (P56195)
- Helicobacter pylori (strain DSM 105292 / G27): deoB (B5Z8H3)
- Helicobacter pylori (strain HPAG1): deoB (Q1CS87)
- Helicobacter pylori (strain J99 / ATCC 700824) (Campylobacter pylori J99): deoB (Q9ZK37)
- Helicobacter pylori (strain P12): deoB (B6JN18)
- Helicobacter pylori (strain Shi470): deoB (B2UUU2)
- Herpetosiphon aurantiacus (strain ATCC 23779 / DSM 785 / 114-95): deoB (A9B2N4)
- Homo sapiens (Human): PGM2 (Q96G03)
- Idiomarina loihiensis (strain ATCC BAA-735 / DSM 15497 / L2-TR): deoB (Q5QXT9)
- Klebsiella variicola (strain 342) (Klebsiella pneumoniae): deoB (B5Y275)
- Kosmotoga olearia (strain ATCC BAA-1733 / DSM 21960 / TBF 19.5.1): deoB (C5CHD5)
- Lachnoclostridium phytofermentans (strain ATCC 700394 / DSM 18823 / ISDg) (Clostridium phytofermentans): deoB (A9KK75)
- Lactococcus lactis subsp. cremoris (strain MG1363): deoB (O32808)
- Lactococcus lactis subsp. cremoris (strain SK11): deoB (Q02ZT2)
- Lactococcus lactis subsp. lactis (strain IL1403) (Streptococcus lactis): deoB (Q9CH12)
- Latilactobacillus sakei subsp. sakei (strain 23K) (Lactobacillus sakei subsp. sakei): deoB (Q38XI1)
- Legionella pneumophila (strain Corby): deoB (A5IGR8)
- Legionella pneumophila (strain Lens): deoB (Q5WYR0)
- Legionella pneumophila (strain Paris): deoB (Q5X7B2)
- Legionella pneumophila subsp. pneumophila (strain Philadelphia 1 / ATCC 33152 / DSM 7513): deoB (Q5ZXU2)
- Levilactobacillus brevis (strain ATCC 367 / BCRC 12310 / CIP 105137 / JCM 1170 / LMG 11437 / NCIMB 947 / NCTC 947) (Lactobacillus brevis): deoB (Q03Q51)
- Limosilactobacillus reuteri (strain DSM 20016) (Lactobacillus reuteri): deoB (A5VHR0)
- Limosilactobacillus reuteri subsp. reuteri (strain JCM 1112) (Lactobacillus reuteri): deoB (B2G590)
- Listeria innocua serovar 6a (strain ATCC BAA-680 / CLIP 11262): deoB (Q92A54)
- Listeria monocytogenes serotype 4a (strain HCC23): deoB (B8DBX2)
- Listeria monocytogenes serotype 4b (strain CLIP80459): deoB (C1KWQ5)
- Listeria monocytogenes serotype 4b (strain F2365): deoB (Q71Y60)
- Listeria monocytogenes serovar 1/2a (strain ATCC BAA-679 / EGD-e): deoB (Q8Y5V1)
- Listeria welshimeri serovar 6b (strain ATCC 35897 / DSM 20650 / CCUG 15529 / CIP 8149 / NCTC 11857 / SLCC 5334 / V8): deoB (A0AK66)
- Macrococcoides caseolyticum (strain JCSC5402) (Macrococcus caseolyticus): deoB (B9E8I3)
- Mesorhizobium japonicum (strain LMG 29417 / CECT 9101 / MAFF 303099) (Mesorhizobium loti (strain MAFF 303099)): deoB (Q98BG5)
- Methylobacterium nodulans (strain LMG 21967 / CNCM I-2342 / ORS 2060): deoB (B8IJW7)
- Methylobacterium radiotolerans (strain ATCC 27329 / DSM 1819 / JCM 2831 / NBRC 15690 / NCIMB 10815 / 0-1): deoB (B1LYJ9)
- Methylobacterium sp. (strain 4-46): deoB (B0UPC1)
- Methylorubrum extorquens (strain CM4 / NCIMB 13688) (Methylobacterium extorquens): deoB (B7KXI3)
- Methylorubrum extorquens (strain PA1) (Methylobacterium extorquens): deoB (A9W427)
- Methylorubrum populi (strain ATCC BAA-705 / NCIMB 13946 / BJ001) (Methylobacterium populi): deoB (B1ZIG8)
- Moorella thermoacetica (strain ATCC 39073 / JCM 9320): deoB (Q2RID0)
- Mus musculus (Mouse): Pgm2 (Q7TSV4)
- Mycoplasmopsis pulmonis (strain UAB CTIP) (Mycoplasma pulmonis): deoB (Q98QT4)
- Oceanobacillus iheyensis (strain DSM 14371 / CIP 107618 / JCM 11309 / KCTC 3954 / HTE831): deoB (Q8EQ67)
- Pectobacterium atrosepticum (strain SCRI 1043 / ATCC BAA-672) (Erwinia carotovora subsp. atroseptica): deoB (Q6D990)
- Pectobacterium carotovorum subsp. carotovorum (strain PC1): deoB (C6DKL9)
- Photobacterium profundum (strain SS9): deoB (Q6LUH2)
- Photorhabdus laumondii subsp. laumondii (strain DSM 15139 / CIP 105565 / TT01) (Photorhabdus luminescens subsp. laumondii): deoB (Q7N931)
- Pongo abelii (Sumatran orangutan) (Pongo pygmaeus abelii): PGM2 (Q5RFI8)
- Proteus mirabilis (strain HI4320): deoB (B4EWA2)
- Pseudoalteromonas translucida (strain TAC 125): deoB (Q3ICU9)
- Pseudothermotoga lettingae (strain ATCC BAA-301 / DSM 14385 / NBRC 107922 / TMO) (Thermotoga lettingae): deoB (A8F670)
- Psychromonas ingrahamii (strain DSM 17664 / CCUG 51855 / 37): deoB (A1SYK3)
- Rhizobium etli (strain ATCC 51251 / DSM 11541 / JCM 21823 / NBRC 15573 / CFN 42): deoB (Q2KDR4)
- Rhizobium johnstonii (strain DSM 114642 / LMG 32736 / 3841) (Rhizobium leguminosarum bv. viciae): deoB (Q1MMV6)
- Rhizobium leguminosarum bv. trifolii (strain WSM2304): deoB (B5ZXI4)
- Rhizobium meliloti (strain 1021) (Ensifer meliloti) (Sinorhizobium meliloti): deoB (Q92T47)
- Rhizobium rhizogenes (strain K84 / ATCC BAA-868) (Agrobacterium radiobacter): deoB (B9J6V9)
- Saccharomyces cerevisiae (strain ATCC 204508 / S288c) (Baker's yeast): PRM15 (Q03262)
- Salmonella agona (strain SL483): deoB (B5F526)
- Salmonella arizonae (strain ATCC BAA-731 / CDC346-86 / RSK2980): deoB (A9MRA5)
- Salmonella choleraesuis (strain SC-B67): deoB (Q57G39)
- Salmonella dublin (strain CT_02021853): deoB (B5FTC7)
- Salmonella enteritidis PT4 (strain P125109): deoB (B5R2J8)
- Salmonella gallinarum (strain 287/91 / NCTC 13346): deoB (B5R9V1)
- Salmonella heidelberg (strain SL476): deoB (B4TH01)
- Salmonella newport (strain SL254): deoB (B4T4H2)
- Salmonella paratyphi A (strain AKU_12601): deoB (B5BAJ9)
- Salmonella paratyphi A (strain ATCC 9150 / SARB42): deoB (Q5PK21)
- Salmonella paratyphi B (strain ATCC BAA-1250 / SPB7): deoB (A9N7E1)
- Salmonella paratyphi C (strain RKS4594): deoB (C0Q7M5)
- Salmonella schwarzengrund (strain CVM19633): deoB (B4TU43)
- Salmonella typhi: deoB (P63924)
- Salmonella typhimurium (strain LT2 / SGSC1412 / ATCC 700720): deoB (P63923)
- Schizosaccharomyces pombe (strain 972 / ATCC 24843) (Fission yeast): SPCC1840.05c (O74478)
- Serratia proteamaculans (strain 568): deoB (A8G9H8)
- Shewanella amazonensis (strain ATCC BAA-1098 / SB2B): deoB (A1S476)
- Shewanella baltica (strain OS155 / ATCC BAA-1091): deoB (A3D7J2)
- Shewanella baltica (strain OS185): deoB (A6WRB6)
- Shewanella baltica (strain OS195): deoB (A9KZ78)
- Shewanella baltica (strain OS223): deoB (B8E6P6)
- Shewanella denitrificans (strain OS217 / ATCC BAA-1090 / DSM 15013): deoB (Q12QG1)
- Shewanella frigidimarina (strain NCIMB 400): deoB (Q086F8)
- Shewanella halifaxensis (strain HAW-EB4): deoB (B0TQ89)
- Shewanella loihica (strain ATCC BAA-1088 / PV-4): deoB (A3QGT1)
- Shewanella oneidensis (strain ATCC 700550 / JCM 31522 / CIP 106686 / LMG 19005 / NCIMB 14063 / MR-1): deoB (Q8EHK2)
- Shewanella pealeana (strain ATCC 700345 / ANG-SQ1): deoB (A8H726)
- Shewanella putrefaciens (strain CN-32 / ATCC BAA-453): deoB (A4Y9A6)
- Shewanella sediminis (strain HAW-EB3): deoB (A8FYQ7)
- Shewanella sp. (strain ANA-3): deoB (A0KU09)
- Shewanella sp. (strain MR-4): deoB (Q0HLE8)
- Shewanella sp. (strain MR-7): deoB (Q0HXQ2)
- Shewanella sp. (strain W3-18-1): deoB (A1RH89)
- Shewanella woodyi (strain ATCC 51908 / MS32): deoB (B1KRP6)
- Shigella boydii serotype 18 (strain CDC 3083-94 / BS512): deoB (B2TZR6)
- Shigella boydii serotype 4 (strain Sb227): deoB (Q31SV6)
- Shigella dysenteriae serotype 1 (strain Sd197): deoB (Q327L3)
- Shigella flexneri: deoB (P0A6K9)
- Shigella flexneri serotype 5b (strain 8401): deoB (Q0SX28)
- Shigella sonnei (strain Ss046): deoB (Q3YU10)
- Shouchella clausii (strain KSM-K16) (Alkalihalobacillus clausii): deoB (Q5WH37)
- Sinorhizobium fredii (strain NBRC 101917 / NGR234): deoB (C3MBH5)
- Sinorhizobium medicae (strain WSM419) (Ensifer medicae): deoB (A6UET6)
- Sodalis glossinidius (strain morsitans): deoB (Q2NW04)
- Staphylococcus aureus (strain COL): deoB (Q5HJM9)
- Staphylococcus aureus (strain JH1): deoB (A6TXS4)
- Staphylococcus aureus (strain JH9): deoB (A5IP09)
- Staphylococcus aureus (strain MRSA252): deoB (Q6GKG6)
- Staphylococcus aureus (strain MSSA476): deoB (Q6GCY5)
- Staphylococcus aureus (strain MW2): deoB (P63926)
- Staphylococcus aureus (strain Mu3 / ATCC 700698): deoB (A7WXA5)
- Staphylococcus aureus (strain Mu50 / ATCC 700699): deoB (P63925)
- Staphylococcus aureus (strain N315): deoB (P99100)
- Staphylococcus aureus (strain NCTC 8325 / PS 47): deoB (Q2G227)
- Staphylococcus aureus (strain Newman): deoB (A6QDC3)
- Staphylococcus aureus (strain USA300 / TCH1516): deoB (A8YZ65)
- Staphylococcus aureus (strain USA300): deoB (Q2FKC0)
- Staphylococcus aureus (strain bovine RF122 / ET3-1): deoB (Q2YUU3)
- Staphylococcus carnosus (strain TM300): deoB (B9DKM0)
- Staphylococcus epidermidis (strain ATCC 12228 / FDA PCI 1200): deoB (Q8CNH9)
- Staphylococcus epidermidis (strain ATCC 35984 / DSM 28319 / BCRC 17069 / CCUG 31568 / BM 3577 / RP62A): deoB (Q5HM86)
- Staphylococcus haemolyticus (strain JCSC1435): deoB (Q4L817)
- Staphylococcus saprophyticus subsp. saprophyticus (strain ATCC 15305 / DSM 20229 / NCIMB 8711 / NCTC 7292 / S-41): deoB (Q49Z82)
- Streptococcus agalactiae serotype III (strain NEM316): deoB1 (Q8CMH7)
- Streptococcus agalactiae serotype Ia (strain ATCC 27591 / A909 / CDC SS700): deoB1 (Q3K0S1), deoB2 (Q3JYQ5)
- Streptococcus agalactiae serotype V (strain ATCC BAA-611 / 2603 V/R): deoB1 (Q8CMH6)
- Streptococcus equi subsp. equi (strain 4047): deoB (C0M7X5)
- Streptococcus equi subsp. zooepidemicus (strain H70): deoB (C0ME45)
- Streptococcus equi subsp. zooepidemicus (strain MGCS10565): deoB (B4U3E6)
- Streptococcus gordonii (strain Challis / ATCC 35105 / BCRC 15272 / CH1 / DL1 / V288): deoB (A8AXN8)
- Streptococcus mutans serotype c (strain ATCC 700610 / UA159): deoB (Q8DTU0)
- Streptococcus pneumoniae (strain 70585): deoB (C1C6G4)
- Streptococcus pneumoniae (strain ATCC 700669 / Spain 23F-1): deoB (B8ZNH9)
- Streptococcus pneumoniae (strain ATCC BAA-255 / R6): deoB (Q8DQD0)
- Streptococcus pneumoniae (strain Hungary19A-6): deoB (B1IAZ8)
- Streptococcus pneumoniae (strain JJA): deoB (C1CDH7)
- Streptococcus pneumoniae (strain P1031): deoB (C1CJR8)
- Streptococcus pneumoniae (strain Taiwan19F-14): deoB (C1CS61)
- Streptococcus pneumoniae serotype 19F (strain G54): deoB (B5E3K2)
- Streptococcus pneumoniae serotype 2 (strain D39 / NCTC 7466): deoB (Q04L81)
- Streptococcus pneumoniae serotype 4 (strain ATCC BAA-334 / TIGR4): deoB (Q97RI6)
- Streptococcus pyogenes serotype M1: deoB (P63927)
- Streptococcus pyogenes serotype M12 (strain MGAS2096): deoB (Q1JC88)
- Streptococcus pyogenes serotype M12 (strain MGAS9429): deoB (Q1JM72)
- Streptococcus pyogenes serotype M18 (strain MGAS8232): deoB (Q8P1C4)
- Streptococcus pyogenes serotype M2 (strain MGAS10270): deoB (Q1JHB7)
- Streptococcus pyogenes serotype M28 (strain MGAS6180): deoB (Q48U17)
- Streptococcus pyogenes serotype M3 (strain ATCC BAA-595 / MGAS315): deoB (P0DA60)
- Streptococcus pyogenes serotype M3 (strain SSI-1): deoB (P0DA61)
- Streptococcus pyogenes serotype M4 (strain MGAS10750): deoB (Q1J736)
- Streptococcus pyogenes serotype M49 (strain NZ131): deoB (B5XL08)
- Streptococcus pyogenes serotype M5 (strain Manfredo): deoB (A2RF12)
- Streptococcus pyogenes serotype M6 (strain ATCC BAA-946 / MGAS10394): deoB (Q5XCL5)
- Streptococcus sanguinis (strain SK36): deoB (A3CNA8)
- Streptococcus suis (strain 05ZYH33): deoB (A4VWC5)
- Streptococcus thermophilus: deoB (Q9EUQ2)
- Streptococcus thermophilus (strain ATCC BAA-250 / LMG 18311): deoB (Q5M482)
- Streptococcus thermophilus (strain ATCC BAA-491 / LMD-9): deoB (Q03KJ9)
- Streptococcus thermophilus (strain CNRZ 1066): deoB (Q5LZM6)
- Streptococcus uberis (strain ATCC BAA-854 / 0140J): deoB (B9DUK3)
- Symbiobacterium thermophilum (strain DSM 24528 / JCM 14929 / IAM 14863 / T): deoB (Q67ND8)
- Syntrophotalea carbinolica (strain DSM 2380 / NBRC 103641 / GraBd1) (Pelobacter carbinolicus): deoB (Q3A248)
- Thermoanaerobacter pseudethanolicus (strain ATCC 33223 / 39E) (Clostridium thermohydrosulfuricum): deoB (B0KCA9)
- Thermoanaerobacter sp. (strain X514): deoB (B0K346)
- Thermococcus kodakarensis (strain ATCC BAA-918 / JCM 12380 / KOD1) (Pyrococcus kodakaraensis (strain KOD1)): TK1777 (Q6I7B6)
- Thermotoga maritima (strain ATCC 43589 / DSM 3109 / JCM 10099 / NBRC 100826 / MSB8): deoB (Q9WY14)
- Thermotoga petrophila (strain ATCC BAA-488 / DSM 13995 / JCM 10881 / RKU-1): deoB (A5IKQ4)
- Tolumonas auensis (strain DSM 9187 / NBRC 110442 / TA 4): deoB (C4LAY9)
- Vibrio campbellii (strain ATCC BAA-1116): deoB (A7MUW4)
- Vibrio cholerae serotype O1 (strain ATCC 39315 / El Tor Inaba N16961): deoB (Q9KPL9)
- Vibrio cholerae serotype O1 (strain ATCC 39541 / Classical Ogawa 395 / O395): deoB (A5F5U0)
- Vibrio cholerae serotype O1 (strain M66-2): deoB (C3LQC0)
- Vibrio parahaemolyticus serotype O3:K6 (strain RIMD 2210633): deoB (Q87M24)
- Vibrio vulnificus (strain CMCP6): deoB (Q8DBT0)
- Vibrio vulnificus (strain YJ016): deoB (Q7MI40)
- Yersinia enterocolitica serotype O:8 / biotype 1B (strain NCTC 13174 / 8081): deoB (A1JJ99)
- Yersinia pestis: deoB (Q8ZIQ3)
- Yersinia pestis (strain Pestoides F): deoB (A4TQJ1)
- Yersinia pestis bv. Antiqua (strain Angola): deoB (A9R047)
- Yersinia pestis bv. Antiqua (strain Antiqua): deoB (Q1C165)
- Yersinia pestis bv. Antiqua (strain Nepal516): deoB (Q1CMY8)
- Yersinia pseudotuberculosis serotype I (strain IP32953): deoB (Q66EV8)
- Yersinia pseudotuberculosis serotype IB (strain PB1/+): deoB (B2K3J0)
- Yersinia pseudotuberculosis serotype O:1b (strain IP 31758): deoB (A7FMH3)
- Yersinia pseudotuberculosis serotype O:3 (strain YPIII): deoB (B1JL35)

This is EC 5.4.2.7, phosphopentomutase.
Other names: deoxyribomutase; deoxyribose phosphomutase; phosphodeoxyribomutase
Class: Isomerases (EC 5.-.-.-) > Intramolecular transferases (EC 5.4.-.-) > Phosphotransferases (phosphomutases) (EC 5.4.2.-)
Comments:
- Also converts 2-deoxy-alpha-D-ribose 1-phosphate into 2-deoxy-D-ribose 5-phosphate.
- alpha-D-ribose 1,5-bisphosphate, 2-deoxy-alpha-D-ribose 1,5-bisphosphate, or alpha-D-glucose 1,6-bisphosphate can act as cofactor.
- Formerly EC 2.7.5.6.
